Peptidoglycan biosynthesis in Prochlorococcus marinus (strain MIT 9215)

Class: Cell wall biogenesis

Member: D-alanine--D-alanine ligase, gene ddl (P9215_15351), UniProt A8G6B7, EC 6.3.2.4
  2 D-alanine + ATP = D-alanyl-D-alanine + ADP + phosphate + H(+) [RHEA:11224]
  Cofactors: Mg(2+), Mn(2+)
  Location: Cytoplasm
  Function: Cell wall formation.
  Evidence for the pathway: by sequence model
Member: Phospho-N-acetylmuramoyl-pentapeptide-transferase, gene mraY (P9215_19821), UniProt A8G7L4, EC 2.7.8.13
  UDP-N-acetyl-alpha-D-muramoyl-L-alanyl-gamma-D-glutamyl-meso-2,6-diaminopimeloyl-D-alanyl-D-alanine + di-trans,octa-cis-undecaprenyl phosphate = di-trans,octa-cis-undecaprenyl diphospho-N-acetyl-alpha-D-muramoyl-L-alanyl-D-glutamyl-meso-2,6-diaminopimeloyl-D-alanyl-D-alanine + UMP [RHEA:28386]
  Cofactors: Mg(2+)
  Location: Cell inner membrane; Multi-pass membrane protein
  Evidence for the pathway: by sequence model
Member: UDP-N-acetylglucosamine--N-acetylmuramyl-(pentapeptide) pyrophosphoryl-undecaprenol N-acetylglucosamine transferase, gene murG (P9215_02151), UniProt A8G2K3, EC 2.4.1.227
  di-trans,octa-cis-undecaprenyl diphospho-N-acetyl-alpha-D-muramoyl-L-alanyl-D-glutamyl-meso-2,6-diaminopimeloyl-D-alanyl-D-alanine + UDP-N-acetyl-alpha-D-glucosamine = di-trans,octa-cis-undecaprenyl diphospho-[N-acetyl-alpha-D-glucosaminyl-(1->4)]-N-acetyl-alpha-D-muramoyl-L-alanyl-D-glutamyl-meso-2,6-diaminopimeloyl-D-alanyl-D-alanine + UDP + H(+) [RHEA:31227]
  Location: Cell inner membrane; Peripheral membrane protein; Cytoplasmic side
  Evidence for the pathway: by sequence model
